Organism: Bartonella bacilliformis (strain ATCC 35685 / KC583 / Herrer 020/F12,63)

Sub-pathway: GMP from XMP (L-Gln route)
Step 1 of 1: GMP synthase [glutamine-hydrolyzing], gene guaA (BARBAKC583_0344), UniProt A1URR0, EC 6.3.5.2
  XMP + L-glutamine + ATP + H2O = GMP + L-glutamate + AMP + diphosphate + 2 H(+) [RHEA:11680]
  Evidence for the pathway: by sequence model

Pathway: GMP biosynthesis (purine metabolism) in Bartonella bacilliformis (strain ATCC 35685 / KC583 / Herrer 020/F12,63).
